A compound

[Properties]
Formula: C7H14O6
Exact mass: 194.0790
Mol weight: 194.18

[Reactions]
Methyl-2-alpha-L-fucopyranosyl-beta-D-galactoside + H2O <=> L-Fucose + this compound (R04270, EC 3.2.1.63)
G10523 + H2O <=> L-Fucose + this compound (R06118, EC 3.2.1.63)

[Pathways]
ABC transporters (map02010)

Name of this compound: Methyl beta-D-galactoside
KEGG compound C03619
Also called: Methyl beta-D-galactopyranoside

[Cross-references]
CAS: 1824-94-8
PubChem: 6403
ChEBI: 17540
PDB-CCD: MBG[PDBj]
J-GLOBAL: J150.777J
